Reaction: D-galactose:NAD+ 1-oxidoreductase
KEGG reaction R08544

## Equation
D-Galactose + NAD+ <=> D-Galactono-1,5-lactone + NADH + H+

## Compounds
- NAD+ (C00003, C21H28N7O14P2)
- NADH (C00004, C21H29N7O14P2)
- H+ (C00080, H)
- D-Galactose (C00124, C6H12O6)
- D-Galactono-1,5-lactone (C02669, C6H10O6)

## Substrate-product pairs
- NAD+ / NADH (RC00001)
- D-Galactose / D-Galactono-1,5-lactone (RC00066)

## Pathways
- Galactose metabolism (map00052)

## Enzymes
- aldose 1-dehydrogenase (NAD+) (EC 1.1.1.121)
- aldose 1-dehydrogenase [NAD(P)+] (EC 1.1.1.359)
- D-galactose 1-dehydrogenase (EC 1.1.1.48)

## Orthologs
- aldose 1-dehydrogenase [NAD(P)+] (ssgdh, K18125)

## Cross-references
- RHEA: 42395
